Schematic diagram depicting MetAP2 implication in different pathways
Fumagillin, a Mycotoxin of Aspergillus fumigatus: Biosynthesis, Biological Activities, Detection, and Applications. Xabier Guruceaga, et al. Toxins (Basel). 2020 Jan;12(1):7. PMC7020470, F6

Schematic diagram depicting MetAP2 implication in different pathways. The scheme represents the normal functioning of cascades (black arrows) and the effect of MetAP2 inhibited by fumagillin (red discontinuous arrows). Fumagillin (F) binds covalently to MetAP2 and provokes the inhibition of G protein, SRC, and the ARF signaling pathway at different levels, and the protection of Rb and IF2 against phosphorylation (P).

Candidate Homo sapiens genes, from OCR of the figure and alias matching: CDC42, METAP2, BAD, MDM2
